A signal transduction pathway for delayed-onset potentiation of the NMDA response by PregS
The Neuroactive Steroid Pregnenolone Sulfate Stimulates Trafficking of Functional N-Methyl D-Aspartate Receptors to the Cell Surface via a Noncanonical, G Protein, and Ca2+-Dependent Mechanism. Emmanuel Kostakis, et al. Mol Pharmacol. 2013 Aug;84(2):261-274. PMC3716320, F10

Model of a signal transduction pathway for delayed-onset potentiation of the NMDA response by PregS. Diagram illustrates the proposed intracellular pathways that participate in the PregS-stimulated trafficking of functional NMDA receptors to the cell surface via a noncanonical G protein-, PLC-, Ca2+-, and PKC-dependent mechanism. DAG, diacylglycerol; IP3R, IP3 receptor; PIP2, phosphatidylinositol 4,5-bisphosphate.
